Organism: Homo sapiens
Assembly: Heterotetramer

Components:
the complex Coagulation factor IXa complex (CPX-4945), 1 copy
the complex Coagulation factor VIIIa complex, heavy chain variant 1 (CPX-929), 1 copy

All protein subunits: F8, F9
Disease: Hemophilia A [MONDO:0010602]: A disorder of blood coagulation characterized by a permanent tendency to hemorrhage. About 50% of patients have severe hemophilia resulting in frequent spontaneous bleeding into joints, muscles and internal organs. Less severe forms are characterized by bleeding after trauma or surgery.; Hemophilia B [MONDO:0010604]: a form of hemophilia characterized by spontaneous or prolonged hemorrhages due to Factor IX deficiency.; Venous thrombosis [HP:0004936]: formation or presence of a blood clot (thrombus) inside a vein, causing the obstruction of blood flow.; Thrombophilia, X-linked, due to factor 9 defect [MONDO:0010432]: a hemostatic disorder characterized by a tendency to thrombosis.
EC: 3.4.21.22
Reactome: R-HSA-158392
PDB structures: 2r7e, 3cdz, 3j2q, 5k8d, 4bdv
Evidence: biological system reconstruction evidence based on inference from background scientific knowledge used in manual assertion (ECO:0005547)
References: PMID 28397397, PMID 12524220, PMID 1730085

Complex: Coagulation factor VIIIa-IXa complex
Complex Portal accession: CPX-6204
Also called: FVIIIa-FIXa complex; FVIII-FIX complex; Coagulation factor F8-F9 complex; Intrinsic tenase complex

A serine-type endopeptidase complex of the intrinsic blood coagulation pathway (contact activation pathway). Cleaves Arg-|-Ile bonds of factor X (P00742) by limited proteolysis to form active factor Xa (CPX-6215) in the presence of vitamin K, Ca2+ ions, phospholipids and Factor VII (P08709). The coagulation pathway is terminated when fibrinogen is cleaved to fibrin which in turn polymerizes to produce a clot.

Gene Ontology: membrane (GO:0016020); calcium ion binding (GO:0005509); serine-type endopeptidase complex (GO:1905370); zymogen activation (GO:0031638); blood coagulation, intrinsic pathway (GO:0007597); serine-type endopeptidase activity (GO:0004252); proteolysis (GO:0006508)